Decreased Na/K ATPase activity leads to Decreased, Sodium uptake in gills
Key event relationship 3287, AOP-Wiki
Upstream event: Decreased Na/K ATPase activity
Downstream event: Decreased, Sodium uptake in gills

Taxa (evidence): fish (high)
Life stages: Juvenile (high), Adult (high)
Sex: Unspecific (high)

Part of:
- Decreased Sodium/Potassium ATPase activity leads to Heart failure (AOP 539)

Description:
Gills are a major organ for uptake of ions from the surrounding water environment through specialized cells known as ionocytes, with ionocytes having an important role in ion balance and osmoregulation (Hwang et al. 2011). Freshwater organisms are hypertonic (higher ion concentration) compared to the aquatic environment, requiring active transport of sodium. Sodium potassium adenosine triphosphatase (Na+/K+ ATPase) is a membrane protein that enables sodium uptake and resulting ion regulation. Na+/K+ ATPase uses energy from adenosine triphosphate to move sodium across membranes against its electrochemical gradient. Decrease in sodium uptake can be caused by decrease in enzyme activity.

Evidence collection:
This Key Event Relationship was developed as part of an Environmental Protection Agency effort to represent putative AOPs from peer-reviewed literature which were heretofore unrepresented in the AOP-Wiki. Brix et al. (2022) focused on identifying Adverse Outcome Pathways associated with chronic copper exposure in aquatic vertebrates through review of existing literature, and provided initial network analysis.
Cited empirical studies are focused on Na+/K+ ATPase activity and resulting sodium uptake in freshwater fish, in support of development of AOP 539 for Brix et al. (2022) content.
Authors of KER 3287 did a further evaluation of published peer-reviewed literature to provide additional evidence in support of the key event relationship.

Biological plausibility:
Sodium potassium adenosine triphosphatase (Na+/K+ ATPase) activity has been studied via electrophysical studies of the movement of ions across membranes. Consistently across freshwater fish taxa, Na+/K+ ATPase occurs as a transmembrane protein, with an understood mechanism of using energy from adenosine triphosphate to move sodium across membranes against its electrochemical gradient. Through toxicant and inhibitor studies, evidence shows that decreases in Na+/K+ ATPase activity result in decreased sodium uptake across gills.

Empirical evidence:
Species | Duration | Dose | Decreased Na/K ATPase activity? | Decreased sodium uptake in gills? | Summary | Citation
Tilapia (Oreochromis mossambicus) | 6 days | 50, 100, 200 ug/L copper. | yes | yes | Mature female tilapia in flux chambers showed dose-dependence to exposure, at 200 ug/L statistically significant decreased Na/K ATPase activity and resulting decreased sodium uptake at 200 ug/L. | Pelgrom et al. (1995)
Rainbow trout (Oncorhynchus mykiss) | 72 hours | 2, 10 ug/L silver nitrate. | yes | yes | Trout in flux chambers, at 2 ug/L 50% decreased Na/K ATPase activity from control and at 10 ug/L showed statistically significant decreased Na/K ATPase activity and resulting decreased sodium uptake at 2, 10 ug/L. | Morgan et al. (1997)
Mummichog (Fundulus heteroclitus) | 24 hours | 110 ug/L copper in freshwater and additional salinities. | yes | yes | Mummichog in freshwater in flux chambers showed statistically significant decreased Na/K ATPase activity and resulting decreased sodium uptake. | Blanchard and Grosell (2006)
Rainbow trout (Oncorhynchus mykiss) | 24 hours | 15, 35, 100 ug/L copper sulfate. | yes | yes | Juvenile trout in flux chambers showed dose-dependence to exposure, at 100 ug/L statistically significant decreased Na/K ATPase activity and resulting decreased sodium uptake at 100 ug/L. | Chowdhury et al. (2016)

Taxonomic applicability:
Life Stage: Applies to all life stages with gills (ex. juvenile and adult)
Sex: Applies to both males and females; not sex-specific.
Taxonomic: Freshwater true chordates, with evidence primarily from fish.

References:
Blanchard, J. and Grosell, M. 2006. Copper toxicity across salinities from freshwater to seawater in the euryhaline fish Fundulus heteroclitus: Is copper an ionoregulatory toxicant in high salinities? Aquatic Toxicology 80: 131–139.
Brix, K.V., De Boeck, G., Baken, S., and Fort, D.J. 2022. Adverse Outcome Pathways for Chronic Copper Toxicity to Fish and Amphibians. Environmental Toxicology and Chemistry 41(12): 2911-2927.
Chowdhury, M.J., Girgis, M., and Wood, C.M. 2016. Revisiting the mechanisms of copper toxicity to rainbow trout: Timecourse, influence of calcium, unidirectional Na+ fluxes, and branchial Na+, K+ ATPase and V-type H+ ATPase activities. Aquatic Toxicology 177: 51–62.
Hwang, P.-P., Lee, T.-H., and Lin, L.-Y. 2011. Ion regulation in fish gills: recent progress in the cellular and molecular mechanisms. American Journal of Physiology. Regulatory, Integrative and Comparative Physiology 301: R28–R47.
Morgan, I.J., Henry, R.P., and Wood, C.M. 1997. The mechanism of acute silver nitrate toxicity in freshwater rainbow trout (Oncorhynchus mykiss) is inhibition of gill Na+ and Cl- transport. Aquatic Toxicology 38: 145-163.
Pelgrom, S.M.G.J., Lock, R.A.C., Balm, P.H.M., Wendelaar Bonga, S.E. 1995. Integrated physiological response of tilapia, Oreochromis mossambicus, to sublethal copper exposure. Aquatic Toxicology 32: 303-320.
NOTE: Italics indicate edits from John Frisch September 2024